Type: protein
Organism: Homo sapiens

Targets:
1. [this protein] up-regulates the quantity of FADH2(2-) (small molecule) by chemical modification. PMID 18227065
2. [this protein] up-regulates the quantity of trans-dodec-2-enoyl-CoA(4-) (small molecule) by chemical modification. PMID 18227065
3. [this protein] up-regulates the quantity of trans-tetradec-2-enoyl-CoA (small molecule) by chemical modification. PMID 18227065
4. [this protein] down-regulates the quantity of FAD(3-) (chemical) by chemical modification. PMID 18227065
5. [this protein] down-regulates the quantity of lauroyl-CoA(4-) (small molecule) by chemical modification. PMID 18227065
6. [this protein] down-regulates the quantity of myristoyl-CoA(4-) (small molecule) by chemical modification. PMID 18227065

Regulator: ACADL
Identifier: P28330
Protein name: Long-chain specific acyl-CoA dehydrogenase, mitochondrial